Dusp26 (MGI:MGI:1914209)
Organism: Mus musculus
Type: Gene Ontology causal activity model

Other statements:
- Dusp26 (located in cytoplasm) [PMID 18385140]
- Dusp26 (located in mitochondrion) [PMID 18614015]
- Dusp26 (located in nucleus) [PMID 18385140]